vernolate biosynthesis I (MetaCyc pathway; reactions matched in BKMS-react)

1. [glycerolipid]-linoleate + ferrocytochrome b5 + dioxygen + H+ = [glycerolipid]-vernolate + ferricytochrome b5 + H2O
   enzyme:  (EC 1.14.18)
   note: natural substrates, protein
   ids: MetaCyc RXN-9703
Gene names in square brackets are Swiss-Prot proteins with that EC number.